Organism: Alteromonas mediterranea (strain DSM 17117 / CIP 110805 / LMG 28347 / Deep ecotype)

Sub-pathway: D-glyceraldehyde 3-phosphate and glycerone phosphate from D-glucose
Step 2 of 4: Glucose-6-phosphate isomerase, gene pgi (MADE_1015455), UniProt B4RX41, EC 5.3.1.9
  alpha-D-glucose 6-phosphate = beta-D-fructose 6-phosphate [RHEA:11816]
  Location: Cytoplasm
  Function: Catalyzes the reversible isomerization of glucose-6-phosphate to fructose-6-phosphate.
  Evidence for the pathway: by sequence model

Sub-pathway: pyruvate from D-glyceraldehyde 3-phosphate
Step 3 of 5: 2,3-bisphosphoglycerate-dependent phosphoglycerate mutase, gene gpmA1 (MADE_1002165), UniProt B4RZM6, EC 5.4.2.11
  (2R)-2-phosphoglycerate = (2R)-3-phosphoglycerate [RHEA:15901]
  Evidence for the pathway: by sequence model
Step 4 of 5: Enolase, gene eno (MADE_1004715), UniProt B4RVU5, EC 4.2.1.11
  (2R)-2-phosphoglycerate = phosphoenolpyruvate + H2O [RHEA:10164]
  Cofactors: Mg(2+)
  Location: Cytoplasm. Secreted. Cell surface
  Function: Catalyzes the reversible conversion of 2-phosphoglycerate (2-PG) into phosphoenolpyruvate (PEP). It is essential for the degradation of carbohydrates via glycolysis.
  Evidence for the pathway: by sequence model

Pathway: glycolysis (carbohydrate degradation) in Alteromonas mediterranea (strain DSM 17117 / CIP 110805 / LMG 28347 / Deep ecotype).
